De novo synthesis pathway of sphingolipids
Impact of Nutrition on Sphingolipid‐Regulated Physiology: A Review. Jonas Voß, et al. Mol Nutr Food Res. 2025 Aug 08;69(20). PMC12538533, F1

Overview of the de novo synthesis pathway of sphingolipids. The de novo synthesis pathway starts with the condensation of the amino acid serine with palmitoyl‐CoA, resulting in 3‐keto‐sphinganine. After further processing, sphinganine is generated. Next, ceramide synthases 1–6 add isoform‐specific fatty acids with different chain lengths (C14–C32) to the sphingosine backbone, leading to a multiple dihydroceramide species. After desaturation, ceramides are produced. The image was created with ChemDraw Professional

Automatic matches of the figure's words to Homo sapiens gene names (unchecked): KDSR, CERS4, CERS6, CERS3, CERS1, CERS2, CERS5, DEGS2, DEGS1
